Regulated operon: yaaJ-scr
Species: Bacillus subtilis 168
Database: DBTBS 4.1

Genes
Genes Synonyms Direction Genome position Function COG ID
yaaJ
+ 25850..26335

x1387-BAC  
scr
+ 26377..26730 small cytoplasmic RNA (scRNA, 4.5S RNA), signal recognition particle-like (SRP) component
 

Operon evidence: S1 mapping analysis of the 3' end
Reference: Struck JC, et al. (1989), Struck JC, et al. (1990)
Comments: Northern blotting experiments listed in BSORF show various measured mRNA transcripts in the yaaJ-scr region. Struck et al. (1990) find a promoter in front of yaaJ, upstream of scr, and suggest that transcription starting at this promoter continues into scr. The S1 nuclease mapping of the 3' end shows that transcription ends in the T-stretch of the indicated terminator structure.

Promoters

Binding factor Regulation Location Absolute position Binding seq.(cis-element) Experimental evidence
SigA Promoter ND 25764..25807 CAATCGACAGTCTCCTTTCCGTTTCAGTTATAGTTAATATGTAG Struck JC, et al. (1990): RG HM
SigA Promoter -42:+11 26337..26389 GTACGGTTGCAATTTTTAGGGGAAACAGATATACTTAAGTGTGCATCGTAATA Struck JC, et al. (1989): S1

Terminator

Terminator sequence Absolute position Position from stop codon Free energy [kcal/mol] Downstream of
TCAGACTCACCTAATATTAGGTGAGTTTTTTGTTATGTAA
     >>>>>>>>    <<<<<<<<
26709..26728
-21..-2
-12.8
scr
